Organism: Homo sapiens
Source: CORUM
Cell line: epithelium
Purification: cosedimentation through density gradient; ion exchange chromatography
Reference: PMID 17126424

Subunits (4):
- APC (APC regulator of Wnt signaling pathway): Adenomatous polyposis coli protein
- IQGAP1 (IQ motif containing GTPase activating protein 1): Ras GTPase-activating-like protein IQGAP1
- TUBA1A (tubulin alpha 1a): Tubulin alpha-1A chain
- TUBG1 (tubulin gamma 1): Tubulin gamma-1 chain

Complex: 60S APC containing complex
The authors propose that 60S APC is a discrete high molecular weight complex with a novel function in cytoskeletal regulation in epithelial cells apart from its well established role in targeting catenin destruction or its proposed role in microtubule plus end stabilization. Since the authors did not specify tubulin alpha as well as tubulin gamma, we used isoform tubulin alpha-1A chain and isoform tubulin gamma-1 chain , respectively.
Functions: cytoplasm; actin cytoskeleton organization
